The discovery of Hepatocyte Growth Factor (HGF) and its significance for cell biology, life sciences and clinical medicine
The discovery of Hepatocyte Growth Factor (HGF) and its significance for cell biology, life sciences and clinical medicine. Toshikazu NAKAMURA, et al. Proc Jpn Acad Ser B Phys Biol Sci. 2010 Jun 11;86(6):588-610. PMC3081175, F7

Pathogenesis and treatment of organ failure by HGF. Reciprocal balance between HGF and TGF-β is involved in determining the prognosis of chronic organ diseases, such as liver cirrhosis, renal sclerosis and lung fibrosis. In the early stages of chronic disorders, HGF production is enhanced to suppress TGF-β1 production. When HGF dominates the balance, regenerative and anti-fibrotic events occur as a compensatory response. By contrast, TGF-β production is up-regulated during the advanced stages to prohibit HGF production. Under TGF-β-dominant conditions, a loss in regenerative power leads to a rapid progression of organ fibrosis and dysfunction. To reverse the pathogenic balance, HGF supplementation should be considered as a new strategy for the attenuation of fibrosis (and gliosis), a common pathway leading to end-stage organ failure in liver, kidney, lung, heart and possibly the nervous system as well.

Automatic matches of the figure's words to Homo sapiens gene names (unchecked): TGFB1, TGFB2, TGFB3, HGF
